BNIP1
Type: protein
Organism: Homo sapiens
Identifier: Q12981
Protein name: Vesicle transport protein SEC20

Curated causal relations that act on it:
RNF185 (E3 ubiquitin-protein ligase RNF185) up-regulates the activity of BNIP1 by polyubiquitination.
  Evidence (PMID 21931693; Homo sapiens, HEK-293 cell): RNF185 functions as a ubiquitin E3 ligase, enabling BNIP1-p62 interaction. Here we show that human RNF185 is a mitochondrial ubiquitin E3 ligase that regulates selective mitochondrial autophagy in cultured cells. Human BNIP1 colocalizes with RNF185 at mitochondria and is polyubiquitinated by RNF185 through K63-based ubiquitin linkage in vivo. The polyubiquitinated BNIP1 is capable of recruiting autophagy receptor p62, which simultaneously binds both ubiquitin and LC3 to link ubiquitination and autophagy. RNF185 interacts with BNIP1 and ATG5